MNXR100079: GD1beta (homo sapiens) exchange

Reaction: GD1beta (homo sapiens) [side 1] = GD1beta (homo sapiens) [side 2]
Mass and charge balanced. Transport between compartments.
Compounds:
- GD1beta (homo sapiens) (MNXM8638; biggM:gd1b2_hs)

The same reaction in each source database:
- BiGG EX_gd1b2_hs_e (GD1beta (homo sapiens) exchange): GD1beta (homo sapiens) [model boundary] = GD1beta (homo sapiens) [extracellular]
- BiGG GD1B2te (Gd1b2 hs transport): GD1beta (homo sapiens) [extracellular] = GD1beta (homo sapiens) [cytosol]
- BiGG GD1B2tg (Gd1b2 hs intracellular transport): GD1beta (homo sapiens) [Golgi] = GD1beta (homo sapiens) [cytosol]
